Lipopolysaccharides (part 14 of 46)
Homo sapiens, Comparative Toxicogenomics Database, MeSH D008070

- [S-(1,2-dichlorovinyl)cysteine affects the susceptibility to Lipopolysaccharides] which results in increased expression of GP5 mRNA (PMID 35811015)
- [S-(1,2-dichlorovinyl)cysteine co-treated with Lipopolysaccharides] results in increased expression of GP5 mRNA (PMID 35811015)
- [S-(1,2-dichlorovinyl)cysteine affects the susceptibility to Lipopolysaccharides] which results in increased expression of GPA33 mRNA (PMID 35811015)
- [S-(1,2-dichlorovinyl)cysteine affects the susceptibility to Lipopolysaccharides] which results in increased expression of GPAT2 mRNA (PMID 35811015)
- [S-(1,2-dichlorovinyl)cysteine co-treated with Lipopolysaccharides] results in decreased expression of GPAT2 mRNA (PMID 35811015)
- S-(1,2-dichlorovinyl)cysteine inhibits the reaction [Lipopolysaccharides results in decreased expression of GPAT3 mRNA] (PMID 35811015)
- [S-(1,2-dichlorovinyl)cysteine affects the susceptibility to Lipopolysaccharides] which results in increased expression of GPC6 mRNA (PMID 35811015)
- [S-(1,2-dichlorovinyl)cysteine co-treated with Lipopolysaccharides] results in decreased expression of GPC6 mRNA (PMID 35811015)
- [S-(1,2-dichlorovinyl)cysteine co-treated with Lipopolysaccharides] results in decreased expression of GPM6B mRNA (PMID 35811015)
- [S-(1,2-dichlorovinyl)cysteine affects the susceptibility to Lipopolysaccharides] which results in increased expression of GPR132 mRNA (PMID 35811015)
- [S-(1,2-dichlorovinyl)cysteine co-treated with Lipopolysaccharides] results in decreased expression of GPR153 mRNA (PMID 35811015)
- [S-(1,2-dichlorovinyl)cysteine affects the susceptibility to Lipopolysaccharides] which results in increased expression of GPR155 mRNA (PMID 35811015)
- [S-(1,2-dichlorovinyl)cysteine affects the susceptibility to Lipopolysaccharides] which results in increased expression of GPR156 mRNA (PMID 35811015)
- [S-(1,2-dichlorovinyl)cysteine co-treated with Lipopolysaccharides] results in increased expression of GPR156 mRNA (PMID 35811015)
- S-(1,2-dichlorovinyl)cysteine inhibits the reaction [Lipopolysaccharides results in increased expression of GPR157 mRNA] (PMID 35811015)
- [S-(1,2-dichlorovinyl)cysteine affects the susceptibility to Lipopolysaccharides] which results in increased expression of GPR161 mRNA (PMID 35811015)
- GPR173 promotes the reaction [SMIM20 protein modified form inhibits the reaction [Lipopolysaccharides results in increased expression of MMP2 mRNA]] (PMID 32017913)
- GPR173 promotes the reaction [SMIM20 protein modified form inhibits the reaction [Lipopolysaccharides results in increased expression of MMP2 protein]] (PMID 32017913)
- GPR173 promotes the reaction [SMIM20 protein modified form inhibits the reaction [Lipopolysaccharides results in increased expression of MMP9 mRNA]] (PMID 32017913)
- GPR173 promotes the reaction [SMIM20 protein modified form inhibits the reaction [Lipopolysaccharides results in increased expression of MMP9 protein]] (PMID 32017913)
- [S-(1,2-dichlorovinyl)cysteine affects the susceptibility to Lipopolysaccharides] which results in increased expression of GPR176-DT mRNA (PMID 35811015)
- [S-(1,2-dichlorovinyl)cysteine co-treated with Lipopolysaccharides] results in decreased expression of GPR18 mRNA (PMID 35811015)
- Lipopolysaccharides inhibits the reaction [Rosuvastatin Calcium results in increased expression of GPR183 mRNA] (PMID 18192897)
- [S-(1,2-dichlorovinyl)cysteine affects the susceptibility to Lipopolysaccharides] which results in increased expression of GPR183 mRNA (PMID 35811015)
- [S-(1,2-dichlorovinyl)cysteine co-treated with Lipopolysaccharides] results in decreased expression of GPR183 mRNA (PMID 35811015)
- [S-(1,2-dichlorovinyl)cysteine affects the susceptibility to Lipopolysaccharides] which results in increased expression of GPR25 mRNA (PMID 35811015)
- [S-(1,2-dichlorovinyl)cysteine affects the susceptibility to Lipopolysaccharides] which results in increased expression of GPR31 mRNA (PMID 35811015)
- [S-(1,2-dichlorovinyl)cysteine co-treated with Lipopolysaccharides] results in increased expression of GPR31 mRNA (PMID 35811015)
- [S-(1,2-dichlorovinyl)cysteine affects the susceptibility to Lipopolysaccharides] which results in increased expression of GPR34 mRNA (PMID 35811015)
- [S-(1,2-dichlorovinyl)cysteine co-treated with Lipopolysaccharides] results in decreased expression of GPR34 mRNA (PMID 35811015)
- [S-(1,2-dichlorovinyl)cysteine affects the susceptibility to Lipopolysaccharides] which results in increased expression of GPR37L1 mRNA (PMID 35811015)
- [S-(1,2-dichlorovinyl)cysteine co-treated with Lipopolysaccharides] results in increased expression of GPR37L1 mRNA (PMID 35811015)
- [S-(1,2-dichlorovinyl)cysteine affects the susceptibility to Lipopolysaccharides] which results in increased expression of GPR50 mRNA (PMID 35811015)
- [S-(1,2-dichlorovinyl)cysteine affects the susceptibility to Lipopolysaccharides] which results in increased expression of GPR61 mRNA (PMID 35811015)
- [S-(1,2-dichlorovinyl)cysteine affects the susceptibility to Lipopolysaccharides] which results in increased expression of GPR65 mRNA (PMID 35811015)
- [S-(1,2-dichlorovinyl)cysteine co-treated with Lipopolysaccharides] results in decreased expression of GPR65 mRNA (PMID 35811015)
- [S-(1,2-dichlorovinyl)cysteine affects the susceptibility to Lipopolysaccharides] which results in increased expression of GPR82 mRNA (PMID 35811015)
- [S-(1,2-dichlorovinyl)cysteine co-treated with Lipopolysaccharides] results in decreased expression of GPR82 mRNA (PMID 35811015)
- [S-(1,2-dichlorovinyl)cysteine affects the susceptibility to Lipopolysaccharides] which results in increased expression of GPR88 mRNA (PMID 35811015)
- [S-(1,2-dichlorovinyl)cysteine co-treated with Lipopolysaccharides] results in decreased expression of GPR88 mRNA (PMID 35811015)
- [S-(1,2-dichlorovinyl)cysteine affects the susceptibility to Lipopolysaccharides] which results in increased expression of GPRC5A mRNA (PMID 35811015)
- [S-(1,2-dichlorovinyl)cysteine co-treated with Lipopolysaccharides] results in increased expression of GPRC5A mRNA (PMID 35811015)
- S-(1,2-dichlorovinyl)cysteine inhibits the reaction [Lipopolysaccharides results in increased expression of GPRC5B mRNA] (PMID 35811015)
- [S-(1,2-dichlorovinyl)cysteine co-treated with Lipopolysaccharides] results in decreased expression of GPRC5C mRNA (PMID 35811015)
- [S-(1,2-dichlorovinyl)cysteine co-treated with Lipopolysaccharides] results in increased expression of GPRC5D-AS1 mRNA (PMID 35811015)
- [S-(1,2-dichlorovinyl)cysteine affects the susceptibility to Lipopolysaccharides] which results in increased expression of GPRC6A mRNA (PMID 35811015)
- [S-(1,2-dichlorovinyl)cysteine co-treated with Lipopolysaccharides] results in increased expression of GPRC6A mRNA (PMID 35811015)
- [S-(1,2-dichlorovinyl)cysteine affects the susceptibility to Lipopolysaccharides] which results in increased expression of GPRIN3 mRNA (PMID 35811015)
- [S-(1,2-dichlorovinyl)cysteine co-treated with Lipopolysaccharides] results in decreased expression of GPRIN3 mRNA (PMID 35811015)
- [S-(1,2-dichlorovinyl)cysteine co-treated with Lipopolysaccharides] results in decreased expression of GPT2 mRNA (PMID 35811015)
- [Acetaminophen co-treated with Lipopolysaccharides] results in decreased expression of GPX1 mRNA (PMID 31059760)
- Auranofin promotes the reaction [[Lipopolysaccharides co-treated with Peptidoglycan] results in increased expression of GPX1 protein] (PMID 21355852)
- Berberine promotes the reaction [Lipopolysaccharides results in increased expression of GPX1 mRNA] (PMID 40010574)
- Berberine promotes the reaction [Lipopolysaccharides results in increased expression of GPX1 protein] (PMID 40010574)
- [Lipopolysaccharides co-treated with Peptidoglycan] results in increased expression of GPX1 protein (PMID 21355852)
- [Peptidoglycan co-treated with Lipopolysaccharides] promotes the reaction [Auranofin results in increased expression of GPX1 protein] (PMID 21355852)
- [Peptidoglycan co-treated with Lipopolysaccharides] promotes the reaction [Thiomalates results in increased expression of GPX1 protein] (PMID 21355852)
- Thiomalates promotes the reaction [[Lipopolysaccharides co-treated with Peptidoglycan] results in increased expression of GPX1 protein] (PMID 21355852)
- [usnic acid co-treated with Lipopolysaccharides] results in increased expression of GPX1 mRNA (PMID 22777745)
- gingerenone A inhibits the reaction [Lipopolysaccharides results in decreased expression of GPX4 protein] (PMID 36135333)
- Tolterodine Tartrate inhibits the reaction [Lipopolysaccharides results in increased expression of GPX4 protein] (PMID 37702107)
- [S-(1,2-dichlorovinyl)cysteine affects the susceptibility to Lipopolysaccharides] which results in increased expression of GPX8 mRNA (PMID 35811015)
- [S-(1,2-dichlorovinyl)cysteine co-treated with Lipopolysaccharides] results in decreased expression of GPX8 mRNA (PMID 35811015)
- [S-(1,2-dichlorovinyl)cysteine affects the susceptibility to Lipopolysaccharides] which results in increased expression of GRAMD1A mRNA (PMID 35811015)
- [S-(1,2-dichlorovinyl)cysteine co-treated with Lipopolysaccharides] results in decreased expression of GRAMD4 mRNA (PMID 35811015)
- [S-(1,2-dichlorovinyl)cysteine affects the susceptibility to Lipopolysaccharides] which results in increased expression of GRAP2 mRNA (PMID 35811015)
- [S-(1,2-dichlorovinyl)cysteine co-treated with Lipopolysaccharides] results in decreased expression of GRAP2 mRNA (PMID 35811015)
- S-(1,2-dichlorovinyl)cysteine inhibits the reaction [Lipopolysaccharides results in increased expression of GRASP mRNA] (PMID 35811015)
- [S-(1,2-dichlorovinyl)cysteine affects the susceptibility to Lipopolysaccharides] which results in increased expression of GRB10 mRNA (PMID 35811015)
- [Estrogens, Conjugated (USP) co-treated with Lipopolysaccharides] results in increased expression of GREB1 mRNA (PMID 31217279)
- S-(1,2-dichlorovinyl)cysteine inhibits the reaction [Lipopolysaccharides results in decreased expression of GREB1 mRNA] (PMID 35811015)
- [S-(1,2-dichlorovinyl)cysteine affects the susceptibility to Lipopolysaccharides] which results in increased expression of GREB1L mRNA (PMID 35811015)
- [S-(1,2-dichlorovinyl)cysteine affects the susceptibility to Lipopolysaccharides] which results in increased expression of GREM1 mRNA (PMID 35811015)
- [S-(1,2-dichlorovinyl)cysteine co-treated with Lipopolysaccharides] results in decreased expression of GREM1 mRNA (PMID 35811015)
- S-(1,2-dichlorovinyl)cysteine inhibits the reaction [Lipopolysaccharides results in increased expression of GRIA3 mRNA] (PMID 35811015)
- [S-(1,2-dichlorovinyl)cysteine affects the susceptibility to Lipopolysaccharides] which results in increased expression of GRIP2 mRNA (PMID 35811015)
- [S-(1,2-dichlorovinyl)cysteine co-treated with Lipopolysaccharides] results in decreased expression of GRIP2 mRNA (PMID 35811015)
- [S-(1,2-dichlorovinyl)cysteine affects the susceptibility to Lipopolysaccharides] which results in increased expression of GRK3 mRNA (PMID 35811015)
- [S-(1,2-dichlorovinyl)cysteine affects the susceptibility to Lipopolysaccharides] which results in increased expression of GRM1 mRNA (PMID 35811015)
- [S-(1,2-dichlorovinyl)cysteine co-treated with Lipopolysaccharides] results in decreased expression of GRM4 mRNA (PMID 35811015)
- [S-(1,2-dichlorovinyl)cysteine affects the susceptibility to Lipopolysaccharides] which results in increased expression of GRM5 mRNA (PMID 35811015)
- [S-(1,2-dichlorovinyl)cysteine co-treated with Lipopolysaccharides] results in increased expression of GRM8 mRNA (PMID 35811015)
- [S-(1,2-dichlorovinyl)cysteine affects the susceptibility to Lipopolysaccharides] which results in increased expression of GSDMC mRNA (PMID 35811015)
- 2-chloro-5-nitrobenzanilide inhibits the reaction [Cannabidiol inhibits the reaction [Lipopolysaccharides results in increased cleavage of GSDMD protein]] (PMID 34269108)
- Acetylcysteine inhibits the reaction [Lipopolysaccharides results in increased cleavage of GSDMD protein] (PMID 34791735)
- Cannabidiol inhibits the reaction [Lipopolysaccharides results in increased cleavage of GSDMD protein] (PMID 34269108)
- Disulfiram inhibits the reaction [[Lipopolysaccharides co-treated with Adenosine Triphosphate] results in increased expression of GSDMD protein] (PMID 33851234)
- [Lipopolysaccharides co-treated with Adenosine Triphosphate] results in increased cleavage of GSDMD protein (PMID 34217685)
- [Lipopolysaccharides co-treated with Adenosine Triphosphate] results in increased expression of GSDMD protein (PMID 33851234)
- Luteolin inhibits the reaction [[Lipopolysaccharides co-treated with Adenosine Triphosphate] results in increased cleavage of GSDMD protein] (PMID 34217685)
- Quercetin inhibits the reaction [Lipopolysaccharides results in increased cleavage of GSDMD protein] (PMID 34791735)
- Quercetin promotes the reaction [Acetylcysteine inhibits the reaction [Lipopolysaccharides results in increased cleavage of GSDMD protein]] (PMID 34791735)
- [S-(1,2-dichlorovinyl)cysteine co-treated with Lipopolysaccharides] results in increased expression of GSEC mRNA (PMID 35811015)
- [S-(1,2-dichlorovinyl)cysteine co-treated with Lipopolysaccharides] results in decreased expression of GSG1L mRNA (PMID 35811015)
- [Acetaminophen co-treated with Lipopolysaccharides] results in increased expression of GSR mRNA (PMID 31059760)
- [S-(1,2-dichlorovinyl)cysteine affects the susceptibility to Lipopolysaccharides] which results in increased expression of GSR mRNA (PMID 35811015)
- [usnic acid co-treated with Lipopolysaccharides] results in increased expression of GSR mRNA (PMID 22777745)
- Plant Extracts inhibits the reaction [Lipopolysaccharides results in increased expression of GSTM1 mRNA] (PMID 24001438)
- S-(1,2-dichlorovinyl)cysteine inhibits the reaction [Lipopolysaccharides results in decreased expression of GSTM2 mRNA] (PMID 35811015)
- [S-(1,2-dichlorovinyl)cysteine co-treated with Lipopolysaccharides] results in increased expression of GSTM3 mRNA (PMID 35811015)
- Plant Extracts inhibits the reaction [Lipopolysaccharides results in increased expression of GSTP1 mRNA] (PMID 24001438)
- Plant Extracts inhibits the reaction [Lipopolysaccharides results in increased expression of GSTT1 mRNA] (PMID 24001438)
- [S-(1,2-dichlorovinyl)cysteine affects the susceptibility to Lipopolysaccharides] which results in increased expression of GTF2IP20 mRNA (PMID 35811015)
- [S-(1,2-dichlorovinyl)cysteine affects the susceptibility to Lipopolysaccharides] which results in increased expression of GTF2IP7 mRNA (PMID 35811015)
- [S-(1,2-dichlorovinyl)cysteine co-treated with Lipopolysaccharides] results in increased expression of GTF2IP7 mRNA (PMID 35811015)
- S-(1,2-dichlorovinyl)cysteine inhibits the reaction [Lipopolysaccharides results in increased expression of GUCY1A1 mRNA] (PMID 35811015)
- S-(1,2-dichlorovinyl)cysteine inhibits the reaction [Lipopolysaccharides results in increased expression of GUCY1A2 mRNA] (PMID 35811015)
- S-(1,2-dichlorovinyl)cysteine inhibits the reaction [Lipopolysaccharides results in increased expression of GUCY1B1 mRNA] (PMID 35811015)
- [S-(1,2-dichlorovinyl)cysteine affects the susceptibility to Lipopolysaccharides] which results in increased expression of GVINP1 mRNA (PMID 35811015)
- [S-(1,2-dichlorovinyl)cysteine affects the susceptibility to Lipopolysaccharides] which results in increased expression of GYG2 mRNA (PMID 35811015)
- [S-(1,2-dichlorovinyl)cysteine co-treated with Lipopolysaccharides] results in decreased expression of GYG2 mRNA (PMID 35811015)
- Lipopolysaccharides inhibits the reaction [Rosuvastatin Calcium results in increased expression of GZMK mRNA] (PMID 18192897)
- [NAT10 protein affects the susceptibility to Lipopolysaccharides] which affects the expression of H1-10 mRNA (PMID 35877022)
- [S-(1,2-dichlorovinyl)cysteine affects the susceptibility to Lipopolysaccharides] which results in increased expression of H1-4 mRNA (PMID 35811015)
- [S-(1,2-dichlorovinyl)cysteine co-treated with Lipopolysaccharides] results in increased expression of H1-5 mRNA (PMID 35811015)
- [S-(1,2-dichlorovinyl)cysteine co-treated with Lipopolysaccharides] results in increased expression of H1-6 mRNA (PMID 35811015)
- [S-(1,2-dichlorovinyl)cysteine affects the susceptibility to Lipopolysaccharides] which results in increased expression of H2AC11 mRNA (PMID 35811015)
- [S-(1,2-dichlorovinyl)cysteine co-treated with Lipopolysaccharides] results in increased expression of H2AC15 mRNA (PMID 35811015)
- [S-(1,2-dichlorovinyl)cysteine co-treated with Lipopolysaccharides] results in increased expression of H2AC18 mRNA (PMID 35811015)
- [S-(1,2-dichlorovinyl)cysteine co-treated with Lipopolysaccharides] results in increased expression of H2BC17 mRNA (PMID 35811015)
- [S-(1,2-dichlorovinyl)cysteine affects the susceptibility to Lipopolysaccharides] which results in increased expression of H2BC18 mRNA (PMID 35811015)
- [S-(1,2-dichlorovinyl)cysteine co-treated with Lipopolysaccharides] results in increased expression of H2BC18 mRNA (PMID 35811015)
- [S-(1,2-dichlorovinyl)cysteine affects the susceptibility to Lipopolysaccharides] which results in increased expression of H2BC26 mRNA (PMID 35811015)
- [S-(1,2-dichlorovinyl)cysteine co-treated with Lipopolysaccharides] results in increased expression of H2BP2 mRNA (PMID 35811015)
- [S-(1,2-dichlorovinyl)cysteine affects the susceptibility to Lipopolysaccharides] which results in increased expression of H2BW3P mRNA (PMID 35811015)
- [S-(1,2-dichlorovinyl)cysteine affects the susceptibility to Lipopolysaccharides] which results in increased expression of H3C13 mRNA (PMID 35811015)
- [S-(1,2-dichlorovinyl)cysteine affects the susceptibility to Lipopolysaccharides] which results in increased expression of H3C6 mRNA (PMID 35811015)
- Lipopolysaccharides inhibits the reaction [Dexamethasone results in increased acetylation of H4C16 protein] (PMID 15382119)
- [S-(1,2-dichlorovinyl)cysteine affects the susceptibility to Lipopolysaccharides] which results in increased expression of H4C3 mRNA (PMID 35811015)
- [S-(1,2-dichlorovinyl)cysteine co-treated with Lipopolysaccharides] results in increased expression of H4C3 mRNA (PMID 35811015)
- [NAT10 protein affects the susceptibility to Lipopolysaccharides] which affects the expression of H4C9 mRNA (PMID 35877022)
- TNF protein affects the reaction [Lipopolysaccharides results in increased expression of HAMP mRNA] (PMID 21685415)
- [S-(1,2-dichlorovinyl)cysteine affects the susceptibility to Lipopolysaccharides] which results in increased expression of HAND1 mRNA (PMID 35811015)
- [S-(1,2-dichlorovinyl)cysteine affects the susceptibility to Lipopolysaccharides] which results in increased expression of HAND2 mRNA (PMID 35811015)
- [S-(1,2-dichlorovinyl)cysteine co-treated with Lipopolysaccharides] results in decreased expression of HAND2 mRNA (PMID 35811015)
- S-(1,2-dichlorovinyl)cysteine inhibits the reaction [Lipopolysaccharides results in increased expression of HAPLN3 mRNA] (PMID 35811015)
- [Acetaminophen co-treated with Lipopolysaccharides] results in decreased expression of HARS2 mRNA (PMID 31059760)
- [NAT10 protein affects the susceptibility to Lipopolysaccharides] which affects the expression of HAS3 mRNA (PMID 35877022)
- [S-(1,2-dichlorovinyl)cysteine affects the susceptibility to Lipopolysaccharides] which results in increased expression of HAVCR1 mRNA (PMID 35811015)
- [S-(1,2-dichlorovinyl)cysteine affects the susceptibility to Lipopolysaccharides] which results in increased expression of HAVCR2 mRNA (PMID 35811015)
- [S-(1,2-dichlorovinyl)cysteine co-treated with Lipopolysaccharides] results in decreased expression of HCAR1 mRNA (PMID 35811015)
- [S-(1,2-dichlorovinyl)cysteine affects the susceptibility to Lipopolysaccharides] which results in increased expression of HCAR2 mRNA (PMID 35811015)
- [S-(1,2-dichlorovinyl)cysteine co-treated with Lipopolysaccharides] results in increased expression of HCAR2 mRNA (PMID 35811015)
- [S-(1,2-dichlorovinyl)cysteine affects the susceptibility to Lipopolysaccharides] which results in increased expression of HCAR3 mRNA (PMID 35811015)
- [S-(1,2-dichlorovinyl)cysteine co-treated with Lipopolysaccharides] results in increased expression of HCAR3 mRNA (PMID 35811015)
- [S-(1,2-dichlorovinyl)cysteine co-treated with Lipopolysaccharides] results in increased expression of HCG20 mRNA (PMID 35811015)
- [S-(1,2-dichlorovinyl)cysteine affects the susceptibility to Lipopolysaccharides] which results in increased expression of HCG4B mRNA (PMID 35811015)
- [S-(1,2-dichlorovinyl)cysteine co-treated with Lipopolysaccharides] results in increased expression of HCG4B mRNA (PMID 35811015)
- [S-(1,2-dichlorovinyl)cysteine affects the susceptibility to Lipopolysaccharides] which results in increased expression of HCK mRNA (PMID 35811015)
- [S-(1,2-dichlorovinyl)cysteine co-treated with Lipopolysaccharides] results in decreased expression of HCN2 mRNA (PMID 35811015)
- S-(1,2-dichlorovinyl)cysteine inhibits the reaction [Lipopolysaccharides results in increased expression of HCN4 mRNA] (PMID 35811015)
- HDAC5 protein inhibits the reaction [semaglutide inhibits the reaction [Lipopolysaccharides results in increased phosphorylation of NFKBIA protein]] (PMID 36075570)
- HDAC5 protein inhibits the reaction [semaglutide inhibits the reaction [Lipopolysaccharides results in increased phosphorylation of RELA protein]] (PMID 36075570)
- HDAC5 protein inhibits the reaction [semaglutide inhibits the reaction [Lipopolysaccharides results in increased secretion of IL6 protein]] (PMID 36075570)
- HDAC5 protein inhibits the reaction [semaglutide inhibits the reaction [Lipopolysaccharides results in increased secretion of TNF protein]] (PMID 36075570)
- [S-(1,2-dichlorovinyl)cysteine affects the susceptibility to Lipopolysaccharides] which results in increased expression of HDAC5 mRNA (PMID 35811015)
- semaglutide inhibits the reaction [Lipopolysaccharides results in increased expression of HDAC5 protein] (PMID 36075570)
- [Tetradecanoylphorbol Acetate co-treated with Calcimycin] inhibits the reaction [semaglutide inhibits the reaction [Lipopolysaccharides results in increased expression of HDAC5 protein]] (PMID 36075570)
- [NAT10 protein affects the susceptibility to Lipopolysaccharides] which affects the expression of HDGF mRNA (PMID 35877022)
- [NAT10 protein affects the susceptibility to Lipopolysaccharides] which affects the expression of HDGFL2 mRNA (PMID 35877022)
- [S-(1,2-dichlorovinyl)cysteine affects the susceptibility to Lipopolysaccharides] which results in increased expression of HDHD3 mRNA (PMID 35811015)
- [NAT10 protein affects the susceptibility to Lipopolysaccharides] which affects the expression of HDLBP mRNA (PMID 35877022)
- [S-(1,2-dichlorovinyl)cysteine affects the susceptibility to Lipopolysaccharides] which results in increased expression of HEATR9 mRNA (PMID 35811015)
- [S-(1,2-dichlorovinyl)cysteine co-treated with Lipopolysaccharides] results in increased expression of HEATR9 mRNA (PMID 35811015)
- [S-(1,2-dichlorovinyl)cysteine affects the susceptibility to Lipopolysaccharides] which results in increased expression of HECW2 mRNA (PMID 35811015)
- [S-(1,2-dichlorovinyl)cysteine affects the susceptibility to Lipopolysaccharides] which results in increased expression of HELZ2 mRNA (PMID 35811015)
- [S-(1,2-dichlorovinyl)cysteine affects the susceptibility to Lipopolysaccharides] which results in increased expression of HEPACAM2 mRNA (PMID 35811015)
- [S-(1,2-dichlorovinyl)cysteine co-treated with Lipopolysaccharides] results in increased expression of HEPACAM2 mRNA (PMID 35811015)
- [S-(1,2-dichlorovinyl)cysteine affects the susceptibility to Lipopolysaccharides] which results in increased expression of HEPHL1 mRNA (PMID 35811015)
- Plant Extracts affects the reaction [Lipopolysaccharides affects the expression of HERC5 mRNA] (PMID 28070326)
- S-(1,2-dichlorovinyl)cysteine inhibits the reaction [Lipopolysaccharides results in increased expression of HERC5 mRNA] (PMID 35811015)
- [S-(1,2-dichlorovinyl)cysteine affects the susceptibility to Lipopolysaccharides] which results in increased expression of HERC6 mRNA (PMID 35811015)
- ITCH protein inhibits the reaction [Lipopolysaccharides results in increased expression of HES1 protein] (PMID 35385713)
- JAG1 protein affects the reaction [Lipopolysaccharides results in increased expression of HES1 protein] (PMID 35385713)
- JAG1 protein inhibits the reaction [ITCH protein inhibits the reaction [Lipopolysaccharides results in increased expression of HES1 protein]] (PMID 35385713)
- S-(1,2-dichlorovinyl)cysteine inhibits the reaction [Lipopolysaccharides results in increased expression of HES4 mRNA] (PMID 35811015)
- [S-(1,2-dichlorovinyl)cysteine affects the susceptibility to Lipopolysaccharides] which results in increased expression of HEXA-AS1 mRNA (PMID 35811015)
- ITCH protein inhibits the reaction [Lipopolysaccharides results in increased expression of HEY1 protein] (PMID 35385713)
- JAG1 protein affects the reaction [Lipopolysaccharides results in increased expression of HEY1 protein] (PMID 35385713)
- JAG1 protein inhibits the reaction [ITCH protein inhibits the reaction [Lipopolysaccharides results in increased expression of HEY1 protein]] (PMID 35385713)
- S-(1,2-dichlorovinyl)cysteine inhibits the reaction [Lipopolysaccharides results in increased expression of HEY1 mRNA] (PMID 35811015)
- [S-(1,2-dichlorovinyl)cysteine affects the susceptibility to Lipopolysaccharides] which results in increased expression of HEY2 mRNA (PMID 35811015)
- [S-(1,2-dichlorovinyl)cysteine co-treated with Lipopolysaccharides] results in decreased expression of HEY2 mRNA (PMID 35811015)
- [S-(1,2-dichlorovinyl)cysteine co-treated with Lipopolysaccharides] results in increased expression of HGD mRNA (PMID 35811015)
- Lipopolysaccharides inhibits the reaction [Sevoflurane results in increased expression of HGF mRNA] (PMID 35953652)
- Propofol inhibits the reaction [Lipopolysaccharides results in increased expression of HGF mRNA] (PMID 35953652)
- [S-(1,2-dichlorovinyl)cysteine co-treated with Lipopolysaccharides] results in decreased expression of HGF mRNA (PMID 35811015)
- [S-(1,2-dichlorovinyl)cysteine affects the susceptibility to Lipopolysaccharides] which results in increased expression of HHEX mRNA (PMID 35811015)
- [S-(1,2-dichlorovinyl)cysteine co-treated with Lipopolysaccharides] results in decreased expression of HHEX mRNA (PMID 35811015)
- S-(1,2-dichlorovinyl)cysteine inhibits the reaction [Lipopolysaccharides results in increased expression of HHIP mRNA] (PMID 35811015)
- [S-(1,2-dichlorovinyl)cysteine affects the susceptibility to Lipopolysaccharides] which results in increased expression of HHIP-AS1 mRNA (PMID 35811015)
- [S-(1,2-dichlorovinyl)cysteine affects the susceptibility to Lipopolysaccharides] which results in increased expression of HHLA2 mRNA (PMID 35811015)
- [S-(1,2-dichlorovinyl)cysteine co-treated with Lipopolysaccharides] results in increased expression of HHLA2 mRNA (PMID 35811015)
- S-(1,2-dichlorovinyl)cysteine inhibits the reaction [Lipopolysaccharides results in increased expression of HIC1 mRNA] (PMID 35811015)
- 2-(4-morpholinyl)-8-phenyl-4H-1-benzopyran-4-one inhibits the reaction [Lipopolysaccharides results in increased expression of HIF1A mRNA] (PMID 34978009)
- chetomin inhibits the reaction [HIF1A protein promotes the reaction [Lipopolysaccharides results in increased expression of VEGFA protein]] (PMID 19744167)
- HIF1A protein promotes the reaction [Lipopolysaccharides results in increased expression of VEGFA protein] (PMID 19744167)
- Oxygen deficiency promotes the reaction [Lipopolysaccharides results in increased expression of HIF1A protein] (PMID 22087807)
- [S-(1,2-dichlorovinyl)cysteine affects the susceptibility to Lipopolysaccharides] which results in increased expression of HIF1A mRNA (PMID 35811015)
- TLR4 affects the reaction [Lipopolysaccharides results in increased localization of HIF1A protein] (PMID 22087807)
- [S-(1,2-dichlorovinyl)cysteine affects the susceptibility to Lipopolysaccharides] which results in increased expression of HIF1A-AS1 mRNA (PMID 35811015)
- [S-(1,2-dichlorovinyl)cysteine co-treated with Lipopolysaccharides] results in increased expression of HIF1A-AS1 mRNA (PMID 35811015)
- [S-(1,2-dichlorovinyl)cysteine affects the susceptibility to Lipopolysaccharides] which results in increased expression of HIGD1AP4 mRNA (PMID 35811015)
- [S-(1,2-dichlorovinyl)cysteine co-treated with Lipopolysaccharides] results in increased expression of HIGD1AP4 mRNA (PMID 35811015)
- [S-(1,2-dichlorovinyl)cysteine affects the susceptibility to Lipopolysaccharides] which results in increased expression of HIGD2B mRNA (PMID 35811015)
- [S-(1,2-dichlorovinyl)cysteine co-treated with Lipopolysaccharides] results in increased expression of HIGD2B mRNA (PMID 35811015)
- [S-(1,2-dichlorovinyl)cysteine affects the susceptibility to Lipopolysaccharides] which results in increased expression of HIP1R mRNA (PMID 35811015)
- HIPK1 protein inhibits the reaction [MIR335 mRNA inhibits the reaction [Lipopolysaccharides results in increased expression of IL6 protein]] (PMID 36052886)
- HIPK1 protein inhibits the reaction [MIR335 mRNA inhibits the reaction [Lipopolysaccharides results in increased expression of TNF protein]] (PMID 36052886)
- MIR335 mRNA inhibits the reaction [Lipopolysaccharides results in increased expression of HIPK1 protein] (PMID 36052886)
- ZNF644 mRNA alternative form inhibits the reaction [MIR335 mRNA inhibits the reaction [Lipopolysaccharides results in increased expression of HIPK1 protein]] (PMID 36052886)
